Candidate Homo sapiens genes, from OCR of the figure and alias matching: HK2, HK1, FAS

Caption: In cancer cells, increased uptake of [1-13C]glucose through the glucose transporter Glut-1 is detected by analyzing extracellular levels of [1-13C]glucose in media. Increased activity of glycolysis is calculated by the amount of intracellular [3-13C]lactate in the cellular fraction, as well as the amount of lactate exported into media through the MCT4. Decreased mitochondrial activity is detected by low levels of 13C-enrichment into [4-13C]glutamate (through pyruvate dehydrogenase) and [2,3-13C]glutamate (through pyruvate carboxylase). Finally, exported acetyl-CoA (from the truncated tricarboxylic acid cycle) into the cytosol is used for increased 13C-fatty-acid synthesis. 13C-fluxes through the pentose phosphate pathway can be detected by alternative methods, such as gas or liquid chromatography.3P: Tri-phosphate; ACL: ATP citrate lyase; FAS: Fatty acid synthase; LDH: Lactate dehydrogenase; M2-PK: M2 pyruvate kinase; MCT: Monocarboxylate transporter; OXPHOS: Oxidative phosphorylation; PFK: Phosphofructokinase.Adapted from [].
Paper: Use of nuclear magnetic resonance-based metabolomics in detecting drug resistance in cancer. Andrea L Merz, et al. Biomark Med. ;3(3):289-306. PMC2756767, F2
Pathway figure: Use of nuclear magnetic resonance-based metabolomics in detecting drug resistance in cancer
